1,4-dihydroxy-2-naphthoate biosynthesis in Sorangium cellulosum (strain So ce56) (Polyangium cellulosum (strain So ce56))

Class: Quinol/quinone metabolism

Sub-pathway: 1,4-dihydroxy-2-naphthoate from chorismate
Step 2 of 7: 2-succinyl-5-enolpyruvyl-6-hydroxy-3-cyclohexene-1-carboxylate synthase, gene menD (sce3012), UniProt A9GFL5, EC 2.2.1.9
  isochorismate + 2-oxoglutarate + H(+) = 5-enolpyruvoyl-6-hydroxy-2-succinyl-cyclohex-3-ene-1-carboxylate + CO2 [RHEA:25593]
  Cofactors: Mg(2+), Mn(2+), thiamine diphosphate
  Evidence for the pathway: by sequence model
